Reaction: 11-cis-retinol + Phosphatidylcholine = Fatty acid 11-cis-retinol + Lysophosphatidylcholine
Not balanced or not checked.
Compounds:
- 11-cis-retinol (MNXM1363772; chebi:16302), C20H30O, charge 0, SMILES CC1=C(/C=C/C(C)=C/C=C\C(C)=C\CO)C(C)(C)CCC1
- Phosphatidylcholine (MNXM726694; biggM:pchol_cho), C10H18NO8P*2, charge 0, SMILES [*]C(=O)OCC(COP(=O)([O-])OCC[N+](C)(C)C)OC([*])=O
- Fatty acid 11-cis-retinol (MNXM146564; biggM:11_cis_retfa)
- Lysophosphatidylcholine (MNXM96656; biggM:lpchol_cho)

The same reaction in each source database:
- BiGG: Fatty acid 11-cis-retinol + Lysophosphatidylcholine = 11-cis-Retinol + Phosphatidylcholine

Names: Lecithin retinol acyltransferase (11-cis)

Source identifiers: BiGG LRAT1_cho
MetaNetX MNXR101237
